Automatic matches of the figure's words to Homo sapiens gene names (unchecked): GAMT, CAT, TIGAR, GPX1, SESN1, SESN2, GLS2, SCO2

Caption: Metabolic target genes of p53. Reported target genes for p53 are boxed. The functional outcomes of the p53 metabolic program include inhibition of glucose import, attenuation of glycolysis, upregulation of creatine levels for increased ATP, enhanced mitochondrial respiration correlating to increased amino acid and fatty acid oxidation, and upregulation of the antioxidant system.
Paper: The Ribosomal Protein-Mdm2-p53 Pathway and Energy Metabolism. Chad Deisenroth, et al. Genes Cancer. 2011 Apr;2(4):392-403. PMC3135641, F1
Pathway figure: Metabolic target genes of p53
